Regulator: SMAD1/4
Type: complex
Organism: Homo sapiens
Identifier: SIGNOR-C85
Members: SMAD4, SMAD1

Targets:
- SMAD1/4 (complex) up-regulates the activity of CEBPB by binding. PMID 18854943
- SMAD1/4 (complex) up-regulates the activity of RUNX2 by binding. PMID 15573378
- SMAD1/4 (complex) increases the expression of BMP4 by transcriptional regulation (indirect). PMID 19896409
- SMAD1/4 (complex) increases the expression of BMP7 by transcriptional regulation (indirect). PMID 19896409
- SMAD1/4 (complex) up-regulates DLX5 by transcriptional regulation (indirect). PMID 12815054
- SMAD1/4 (complex) increases the expression of PPARG by transcriptional regulation (indirect). PMID 18854943, PMID 12589053